Reactive Nitrogen Species
Caenorhabditis elegans, Comparative Toxicogenomics Database, MeSH D026361

Interactions in context:
- DJR-1.1 mutant form promotes the reaction [manganese chloride results in increased abundance of Reactive Nitrogen Species] (PMID 24452053)
- PDR-1 mutant form promotes the reaction [manganese chloride results in increased abundance of Reactive Nitrogen Species] (PMID 24452053)
- PINK-1 mutant form promotes the reaction [manganese chloride results in increased abundance of Reactive Nitrogen Species] (PMID 24452053)
